Relations of Homo sapiens MIRLET7F2 in Comparative Toxicogenomics Database, through Pathway Commons

MIRLET7F2 is affected by 2,3,7,8-tetrachlorodibenzodioxine [PMID 30096437]; hydrogen peroxide [PMID 26339600]; sodium arsenite [PMID 28972549].